MAPK signalling cascades leading to MK5 activation
Comparative Molecular Dynamics Simulations of Mitogen-Activated Protein Kinase-Activated Protein Kinase 5. Inger Lindin, et al. Int J Mol Sci. 2014 Mar;15(3):4878-4902. PMC3975429, F1

MAPK signalling cascades leading to MK5 activation. Mitogen-activated protein kinase kinase kinases 1-4 (MEKK1-4), the dual leucine zipper kinase (DLK), the mixed lineage kinase (MLK2), the mitogen-activated protein kinase kinase kinase 8 (Tpl-2), the apoptosis signal-regulating kinase 1 (ASK1), the transforming growth factor-β-activated protein kinase (TAK1) and the serine/threonine-protein kinase (TAO1/2) phosphorylates and activates dual specificity mitogen-activated protein kinase kinase3/6 (MEK3/6), which in turn phosphorylates and activates p38 α, β, δ and γ. p38 will then phosphorylate and activate mitogen- and stress-activated protein kinases 1/2 (MSK1/2), the MAPK-interacting kinase 1 (MNK1), MAPK-activated protein kinases 2/3 (MK2/3), and MAPK-activated protein kinase 5 (MK5). In addition to the p38 pathway MK5 can also be activated by extracellular signal-regulated kinases 3/4 (ERK3/4). ERK3/4 are activated by p21-activated kinases 1/2/3 (PAK 1/2/3). The kinase/kinases activating PAK is currently unknown. Dotted line indicates that although activation has been reported, it has to be thoroughly investigated, while solid lines indicate validated activations.

Possible Homo sapiens genes, matched automatically to the figure's text: PAK1, PAK3, PAK2
